grixazone synthase
Rhea reaction RHEA:41420

Enzyme classification: EC 1.10.3.15, grixazone synthase
Equation: 2 3-amino-4-hydroxybenzoate + N-acetyl-L-cysteine + 2 O2 + H(+) = grixazone B + CO2 + 4 H2O
Left side:
- 2 x 3-amino-4-hydroxybenzoate: CHEBI:60005; formula C7H6NO3, charge -1; SMILES Nc1cc(C(=O)[O-])ccc1O
- 2 x O2 [dioxygen]: CHEBI:15379; formula O2, charge 0; SMILES O=O
- N-acetyl-L-cysteine [N-acetyl-L-cysteinate]: CHEBI:78236; formula C5H8NO3S, charge -1; SMILES CC(=O)N[C@@H](CS)C(=O)[O-]
- H(+) [hydron]: CHEBI:15378; formula H, charge 1; SMILES [H+]
Right side:
- grixazone B [grixazone B(2−)]: CHEBI:73483; formula C18H13N3O7S, charge -2; SMILES CC(=O)N[C@@H](CSc1c2nc3cc(C(=O)[O-])ccc3oc-2cc(=O)c1N)C(=O)[O-]
- CO2 [carbon dioxide]: CHEBI:16526; formula CO2, charge 0; SMILES O=C=O
- 4 x H2O [water]: CHEBI:15377; formula H2O, charge 0; SMILES O
Reaction SMILES (left to right): NC1=C(O)C=CC(C(=O)[O-])=C1.NC1=C(O)C=CC(C(=O)[O-])=C1.CC(=O)N[C@@H](CS)C(=O)[O-].O=O.O=O.[H+]>>CC(=O)N[C@@H](CSC1=C(N)C(=O)C=C2OC3=C(C=C(C(=O)[O-])C=C3)/N=C\21)C(=O)[O-].O=C=O.[H]O[H].[H]O[H].[H]O[H].[H]O[H]
Status: approved, chemically balanced.
Cross-references: KEGG R10720; MetaCyc RXN-15414

Enzymes curated in Swiss-Prot (1 proteins, 1 organisms):
- Streptomyces griseus subsp. griseus (strain JCM 4626 / CBS 651.72 / NBRC 13350 / KCC S-0626 / ISP 5235): griF, Grixazone synthase (B1VTI5; physiological direction left-to-right; experimental; PMID:16282322)

Literature: PMID:17003031, PMID:19268377
